Organism: Homo sapiens
Source: UniProt tissue, tissue

Members (13):
- ARG2, ATP5F1A, BAMBI, CCL14, CORO1A, F2RL2, GATA6, KHK, NMT1, RAD21, RNASE7, SIGIRR, ZNF540

Category: Gut